MNXR185773: reaction in the MetaNetX namespace

Reaction: 2-hydroxy-2-(1H-indol-3-yl)acetonitrile + Flavin + H2O = (indol-3-yl)acetonitrile + Reduced flavin + O2
Not balanced or not checked.
Compounds:
- 2-hydroxy-2-(1H-indol-3-yl)acetonitrile (MNXM1100702; metacycM:CPD-21441), C10H8N2O, charge 0, SMILES N#CC(O)C1=CNC2=C1C=CC=C2
- Flavin (MNXM729101; seedM:cpd11630), C12H9N4O2*, charge 0, SMILES [*]N1C2=CC(C)=C(C)C=C2N=C2C(=O)NC(=O)N=C21
- H2O (WATER; mnx:WATER), H2O, charge 0, SMILES [H]O[H]
- (indol-3-yl)acetonitrile (MNXM1746; chebi:17566), C10H8N2, charge 0, SMILES N#CCC1=CNC2=C1C=CC=C2
- Reduced flavin (MNXM728242; seedM:cpd21035), C12H11N4O2*, charge 0, SMILES [*]N1C2=CC(C)=C(C)C=C2NC2C(=O)NC(=O)N=C21
- O2 (MNXM735438; chebi:15379), O2, charge 0, SMILES O=O

The same reaction in each source database:
- ModelSEED rxn44516: O2 + 3-Indoleacetonitrile + Reduced flavin = H2O + H+ + Flavin + 2-hydroxy-2-(1H-indol-3-yl)acetonitrile
